MNXR119969: reaction in the MetaNetX namespace

Reaction: 2 GDP + astaxanthin dirhamnoside + 2 H(+) = 2 GDP-alpha-D-rhamnose + all-trans-(3S,3'S)-astaxanthin
Mass and charge balanced.
Compounds:
- GDP (MNXM1103285; chebi:58189), C10H12N5O11P2, charge -3, SMILES NC1=NC2=C(N=CN2[C@@H]2O[C@H](COP(=O)([O-])OP(=O)([O-])[O-])[C@@H](O)[C@H]2O)C(=O)N1
- astaxanthin dirhamnoside (MNXM148953; chebi:208633), C52H72O12, charge 0, SMILES CC1=C(/C=C/C(C)=C/C=C/C(C)=C/C=C/C=C(C)/C=C/C=C(C)/C=C/C2=C(C)C(=O)[C@@H](O[C@H]3O[C@H](C)[C@@H](O)[C@H](O)[C@@H]3O)CC2(C)C)C(C)(C)C[C@H](O[C@H]2O[C@H](C)[C@@H](O)[C@H](O)[C@@H]2O)C1=O
- H(+) (MNXM1; mnx:PROTON), H, charge 1, SMILES [H+]
- GDP-alpha-D-rhamnose (MNXM1829; chebi:58224), C16H23N5O15P2, charge -2, SMILES C[C@H]1O[C@H](OP(=O)([O-])OP(=O)([O-])OC[C@H]2O[C@@H](N3C=NC4=C3N=C(N)NC4=O)[C@H](O)[C@@H]2O)[C@@H](O)[C@@H](O)[C@@H]1O
- all-trans-(3S,3'S)-astaxanthin (MNXM4475; chebi:40968), C40H52O4, charge 0, SMILES CC1=C(/C=C/C(C)=C/C=C/C(C)=C/C=C/C=C(C)/C=C/C=C(C)/C=C/C2=C(C)C(=O)[C@@H](O)CC2(C)C)C(C)(C)C[C@H](O)C1=O
EC numbers: 2.4.1

The same reaction in each source database:
- MetaCyc RXN-16244: (3S,3'S)-astaxanthin + 2 GDP-alpha-D-rhamnose => astaxanthin dirhamnoside + 2 GDP + 2 H+
- ModelSEED rxn40536: 2 GDP-D-rhamnose + 3,3'-dihydroxy-4,4'-diketo-beta,beta-carotene = 2 GDP + astaxanthin dirhamnoside
